Reaction: Thebaine <-> Oripavine (SABIO-RK)
Pathways: Biosynthesis of secondary metabolites; Isoquinoline alkaloid biosynthesis; Metabolic pathways
KEGG Reaction: R05127